MNXR119873: cytochrome P450 dependent roquefortine D oxidoreductase

Reaction: Roquefortine D (MNXM1100613) + a reduced flavin (MNXM728238) + O2 (MNXM735438) = (4E)-4-(1H-Imidazol-5-ylmethylidene)-9-(2-methylbut-3-en-2-yl)-2,5,16-triazatetracyclo[7.7.0.02,7.010,15]hexadeca-10,12,14-triene-3,6-dione (MNXM1100969) + an oxidized flavin (MNXM729100) + 2 H2O (WATER)
Not balanced or not checked.
Compounds:
- Roquefortine D (MNXM1100613; chebi:212059), C22H25N5O2, charge 0, SMILES C=CC(C)(C)C12CC3C(=O)NC(CC4=CN=CN4)C(=O)N3C1NC1=CC=CC=C12
- a reduced flavin (MNXM728238; chebi:62787), C12H11N4O2*, charge 0, SMILES [*]N1C2=CC(C)=C(C)C=C2NC2=C1NC(=O)NC2=O
- O2 (MNXM735438; chebi:15379), O2, charge 0, SMILES O=O
- (4E)-4-(1H-Imidazol-5-ylmethylidene)-9-(2-methylbut-3-en-2-yl)-2,5,16-triazatetracyclo[7.7.0.02,7.010,15]hexadeca-10,12,14-triene-3,6-dione (MNXM1100969; chebi:182411), C22H23N5O2, charge 0, SMILES C=CC(C)(C)C12CC3C(=O)N/C(=C/C4=CN=CN4)C(=O)N3C1NC1=C2C=CC=C1
- an oxidized flavin (MNXM729100; chebi:60531), C12H8N4O2*, charge -1, SMILES [*]N1C2=CC(C)=C(C)C=C2N=C2C(=O)[N-]C(=O)N=C21
- H2O (WATER; mnx:WATER), H2O, charge 0, SMILES [H]O[H]
EC numbers: 1.14.19

The same reaction in each source database:
- MetaCyc RXN-16128 (cytochrome P450 dependent roquefortine D oxidoreductase): roquefortine D + a reduced [NADPH-hemoprotein reductase] + dioxygen => roquefortine C + an oxidized [NADPH-hemoprotein reductase] + 2 H2O
